Type: protein
Organism: Homo sapiens

Targets:
1. [this protein] up-regulates Chaperone-mediated protein folding (phenotype) (indirect). PMID 31226023
2. [this protein] up-regulates the activity of [this protein] by binding. PMID 12805554
3. [this protein] increases the expression of DDIT3 by transcriptional regulation. PMID 31226023
4. [this protein] increases the expression of HSPA5 by transcriptional regulation. PMID 14973138
5. [this protein] increases the expression of HYOU1 by transcriptional regulation (indirect). PMID 20861013
6. [this protein] increases the expression of NUCB1 by transcriptional regulation (indirect). PMID 17686766
7. [this protein] increases the expression of XBP1 by transcriptional regulation. PMID 31226023

Regulator: ATF6
Identifier: P18850
Protein name: Cyclic AMP-dependent transcription factor ATF-6 alpha